Pathway: pimeloyl-CoA biosynthesis
Organism: Staphylococcus aureus (strain Mu3 / ATCC 700698)

Class: Metabolic intermediate metabolism

Sub-pathway: pimeloyl-CoA from pimelate
Step 1 of 1: 6-carboxyhexanoate--CoA ligase, gene bioW (SAHV_2407), UniProt A7X666, EC 6.2.1.14
  heptanedioate + ATP + CoA = 6-carboxyhexanoyl-CoA + AMP + diphosphate [RHEA:14781]
  Cofactors: Mg(2+)
  Evidence for the pathway: by sequence model
